Pathway: Axon guidance - Homo sapiens (human)
KEGG pathway hsa04360
Organism: Homo sapiens (human) (Eukaryotes > Animals > Mammals > Primates)
Class: Organismal Systems > Development and regeneration

Axon guidance represents a key stage in the formation of neuronal network. Axons are guided by a variety of guidance factors, such as netrins, ephrins, Slits, and semaphorins. These guidance cues are read by growth cone receptors, and signal transduction pathways downstream of these receptors converge onto the Rho GTPases to elicit changes in cytoskeletal organization that determine which way the growth cone will turn.

[Interactions and regulation]
  NTNG1 binds LRRC4C.
  NTN1 activates DCC and the complex of DCC + UNC5D group (UNC5D, UNC5B, UNC5C, UNC5A).
  DCC activates PLCG1/PLCG2.
  DCC activates PTK2 by phosphorylation.
  DCC binds NCK1.
  NCK1 binds PAK4 group (PAK4, PAK1, PAK2, PAK3, PAK6, PAK5, BUB1B-PAK6).
  PTK2 activates FYN and SRC.
  SRC activates RAC1/RAC2/RAC3 and CDC42.
  CDC42 activates PAK4 group and ABLIM3/ABLIM1/ABLIM2.
  RAC1/RAC2/RAC3 activates PAK4 group and ABLIM3/ABLIM1/ABLIM2.
  FYN activates RAC1/RAC2/RAC3 and CDC42.
  FYN inhibits RHOA.
  RHOA activates ROCK1/ROCK2.
  PLCG1/PLCG2 indirectly activates Calcium cation.
  Calcium cation activates PPP3CA group (PPP3CA, PPP3CB, PPP3CC, PPP3R1, PPP3R2).
  PPP3CA group activates NFATC2/NFATC3/NFATC4 by dephosphorylation.
  NTNG2 binds LRRC4.
  RGMA activates NEO1.
  RGMA inhibits LRIG2.
  NEO1 activates PTK2.
  NEO1 binds ARHGEF12.
  PTK2 indirectly activates RHOA.
  ROCK1/ROCK2 activates MYL12B group (MYL12B, MYL9, MYL12A, MYL5) by phosphorylation.
  LRIG2 binds NEO1.
  PTK2 activates DCC and UNC5D group by phosphorylation.
  UNC5D group binds PTPN11.
  SRC activates DCC and UNC5D group by phosphorylation.
  EFNA1 group (EFNA1, EFNA2, EFNA3, EFNA4, EFNA5) activates RASA1, FYN and EPHA2 group (EPHA2, EPHA1, EPHA3, EPHA4, EPHA5, EPHA7, EPHA8, EPHA6).
  EPHA2 group activates ABL1, RASA1 and NGEF.
  NGEF activates RHOA.
  NGEF inhibits RAC1/RAC2/RAC3 and CDC42.
  RASA1 inhibits HRAS/KRAS/NRAS.
  HRAS/KRAS/NRAS indirectly activates MAPK1/MAPK3.
  ABL1 activates ENAH.
  EFNB1/EFNB2/EFNB3 activates NCK2 and EPHB1 group (EPHB1, EPHB2, EPHB3, EPHB4, EPHB6).
  EFNB1/EFNB2/EFNB3 binds RGS3.
  RGS3 inhibits GNAI1/GNAI2/GNAI3.
  NCK2 activates PTK2.
  EPHB1 group activates ABL1, RASA1 and NGEF.
  CXCL12 activates CXCR4.
  CXCR4 activates GNAI1/GNAI2/GNAI3.
  SLIT1 activates ROBO2 and ROBO1.
  ROBO1 activates SRGAP2/SRGAP1/SRGAP3 and the complex of NCK2 + PAK4 group.
  The complex of NCK2 + PAK4 group activates RAC1/RAC2/RAC3.
  SRGAP2/SRGAP1/SRGAP3 inhibits CDC42.
  ROBO2 activates SRGAP2/SRGAP1/SRGAP3 and the complex of NCK2 + PAK4 group.
  SLIT2 activates ROBO2 and ROBO1.
  ROBO3 inhibits ROBO1.
  ABL1 activates ENAH, ROBO2 and ROBO1 by phosphorylation.
  PAK4 group binds NCK2.
  SEMA3A group (SEMA3A, SEMA3C, SEMA3D, SEMA3G, SEMA3F, SEMA3B, SEMA3E) activates NRP1.
  L1CAM activates NRP1.
  FES activates PLXNA1 group (PLXNA1, PLXNA2, PLXNA3, PLXNA4) and the complex of DPYSL2 + DPYSL5 by phosphorylation.
  PLXNA1 group activates RAC1/RAC2/RAC3.
  PLXNA1 group binds RND1 and NRP1.
  PAK4 group activates LIMK1/LIMK2 by phosphorylation.
  LIMK1/LIMK2 inhibits CFL1/CFL2 by phosphorylation.
  RND1 inhibits RHOA.
  FYN activates PLXNA1 group and CDK5 by phosphorylation.
  CDK5 activates DPYSL2 by phosphorylation.
  RHOD inhibits RND1.
  RHOD binds PLXNA1 group.
  DPYSL5 binds DPYSL2.
  GSK3B activates DPYSL2 by phosphorylation.
  SEMA4F group (SEMA4F, SEMA4D, SEMA4B, SEMA4C, SEMA4G, SEMA4A) activates PLXNB2/PLXNB1/PLXNB3.
  PLXNB2/PLXNB1/PLXNB3 inhibits RAC1/RAC2/RAC3 and RRAS.
  PLXNB2/PLXNB1/PLXNB3 binds MET, RND1 and ARHGEF12.
  RRAS activates RHOA.
  RHOA indirectly activates RAF1.
  ARHGEF12 activates RHOA.
  RND1 activates RHOA.
  SEMA7A activates PLXNC1 and ITGB1.
  ITGB1 indirectly activates PTK2.
  PTK2 indirectly activates MAPK1/MAPK3.
  SHH activates PTCH1 and BOC.
  PTCH1 activates SMO.
  SMO activates PRKCA.
  SMO indirectly activates Calcium cation.
  Calcium cation activates PRKCA.
  PRKCA activates ILK by phosphorylation.
  BOC activates SMO.
  SMO indirectly activates FYN/SRC by phosphorylation.
  WNT5A/WNT5B activates FZD3 and RYK.
  RYK indirectly activates Calcium cation.
  Calcium cation activates CAMK2A group (CAMK2A, CAMK2B, CAMK2D, CAMK2G).
  FZD3 indirectly activates Calcium cation.
  WNT4 activates FZD3.
  FZD3 indirectly activates PIK3CA group (PIK3CA, PIK3CB, PIK3CD, PIK3R1, PIK3R2, PIK3R3).
  PIK3CA group indirectly activates PDPK1.
  PDPK1 indirectly activates the complex of PRKCZ + PARD6A/PARD6G/PARD6B + PARD3.
  The complex of PRKCZ + PARD6A/PARD6G/PARD6B + PARD3 inhibits GSK3B by phosphorylation.
  The complex of BMP7 + GDF7 activates the complex of BMPR1B + BMPR2.
  The complex of BMPR1B + BMPR2 activates LIMK1.
  LIMK1 inhibits CFL1/CFL2 by phosphorylation.
  TRPC1 group (TRPC1, TRPC3, TRPC4, TRPC5, TRPC6) activates BMPR2.
  PPP3CA group activates SSH1/SSH3/SSH2.
  SSH1/SSH3/SSH2 activates CFL1/CFL2 by dephosphorylation.
  PARD3 binds the complex of PRKCZ + PARD6A/PARD6G/PARD6B.

[Genes]
  PLXNC1 (10154): plexin C1 [K06572]
  CDK5 (1020): cyclin dependent kinase 5 [K02090; EC 2.7.11.22]
  PAK4 (10298): p21 (RAC1) activated kinase 4 [K05734; EC 2.7.11.1]
  SEMA3A (10371): semaphorin 3A [K06840]
  MYL12B (103910): myosin light chain 12B [K12757]
  MYL9 (10398): myosin light chain 9 [K12755]
  SEMA6C (10500): semaphorin 6C [K06842]
  SEMA6B (10501): semaphorin 6B [K06842]
  SEMA4F (10505): ssemaphorin 4F [K06521]
  SEMA4D (10507): semaphorin 4D [K06521]
  SEMA4B (10509): semaphorin 4B [K06521]
  SEMA3C (10512): semaphorin 3C [K06840]
  MYL12A (10627): myosin light chain 12A [K12757]
  BUB1B-PAK6 (106821730): BUB1B-PAK6 readthrough [K05735; EC 2.7.11.1]
  CFL1 (1072): cofilin 1 [K05765]
  CFL2 (1073): cofilin 2 [K05765]
  P3R3URF-PIK3R3 (110117499): P3R3URF-PIK3R3 readthrough [K02649]
  EFNA4-EFNA3 (125467750): EFNA4-EFNA3 readthrough [K05462]
  UNC5D (137970): unc-5 netrin receptor D [K07521]
  GDF7 (151449): growth differentiation factor 7 [K20013]
  DCC (1630): DCC netrin 1 receptor [K06765]
  DPYSL2 (1808): dihydropyrimidinase like 2 [K07528]
  EFNA1 (1942): ephrin A1 [K05462]
  EFNA2 (1943): ephrin A2 [K05462]
  EFNA3 (1944): ephrin A3 [K05462]
  EFNA4 (1945): ephrin A4 [K05462]
  EFNA5 (1946): ephrin A5 [K05462]
  EFNB1 (1947): ephrin B1 [K05463]
  EFNB2 (1948): ephrin B2 [K05463]
  EFNB3 (1949): ephrin B3 [K05463]
  EPHA2 (1969): EPH receptor A2 [K05103; EC 2.7.10.1]
  EPHA1 (2041): EPH receptor A1 [K05102; EC 2.7.10.1]
  EPHA3 (2042): EPH receptor A3 [K05104; EC 2.7.10.1]
  EPHA4 (2043): EPH receptor A4 [K05105; EC 2.7.10.1]
  EPHA5 (2044): EPH receptor A5 [K05106; EC 2.7.10.1]
  EPHA7 (2045): EPH receptor A7 [K05108; EC 2.7.10.1]
  EPHA8 (2046): EPH receptor A8 [K05109; EC 2.7.10.1]
  EPHB1 (2047): EPH receptor B1 [K05110; EC 2.7.10.1]
  EPHB2 (2048): EPH receptor B2 [K05111; EC 2.7.10.1]
  EPHB3 (2049): EPH receptor B3 [K05112; EC 2.7.10.1]
  EPHB4 (2050): EPH receptor B4 [K05113; EC 2.7.10.1]
  EPHB6 (2051): EPH receptor B6 [K05114; EC 2.7.10.1]
  UNC5B (219699): unc-5 netrin receptor B [K07521]
  SEMA3D (223117): semaphorin 3D [K06840]
  FES (2242): FES proto-oncogene, tyrosine kinase [K07527; EC 2.7.10.2]
  NTNG1 (22854): netrin G1 [K07522]
  ABLIM3 (22885): actin binding LIM protein family member 3 [K07520]
  ARHGEF12 (23365): Rho guanine nucleotide exchange factor 12 [K07532]
  SRGAP2 (23380): SLIT-ROBO Rho GTPase activating protein 2 [K07526]
  PLXNB2 (23654): plexin B2 [K06821]
  ABL1 (25): ABL proto-oncogene 1, non-receptor tyrosine kinase [K06619; EC 2.7.10.2]
  FYN (2534): FYN proto-oncogene, Src family tyrosine kinase [K05703; EC 2.7.10.2]
  NGEF (25791): neuronal guanine nucleotide exchange factor [K07525]
  RND1 (27289): Rho family GTPase 1 [K07531]
  GNAI1 (2770): G protein subunit alpha i1 [K04630]
  GNAI2 (2771): G protein subunit alpha i2 [K04630]
  GNAI3 (2773): G protein subunit alpha i3 [K04630]
  EPHA6 (285220): EPH receptor A6 [K05107; EC 2.7.10.1]
  GSK3B (2932): glycogen synthase kinase 3 beta [K03083; EC 2.7.11.26]
  RHOD (29984): ras homolog family member D [K07530]
  HRAS (3265): HRas proto-oncogene, GTPase [K02833]
  ILK (3611): integrin linked kinase [K06272; EC 2.7.11.1]
  ITGB1 (3688): integrin subunit beta 1 [K05719]
  KRAS (3845): KRAS proto-oncogene, GTPase [K07827]
  RHOA (387): ras homolog family member A [K04513]
  L1CAM (3897): L1 cell adhesion molecule [K06550]
  ABLIM1 (3983): actin binding LIM protein 1 [K07520]
  LIMK1 (3984): LIM domain kinase 1 [K05743; EC 2.7.11.1]
  LIMK2 (3985): LIM domain kinase 2 [K05744; EC 2.7.11.1]
  MET (4233): MET proto-oncogene, receptor tyrosine kinase [K05099; EC 2.7.10.1]
  MYL5 (4636): myosin light chain 5 [K12753]
  NCK1 (4690): NCK adaptor protein 1 [K07365]
  NEO1 (4756): neogenin 1 [K06766]
  NFATC2 (4773): nuclear factor of activated T cells 2 [K17332]
  NFATC3 (4775): nuclear factor of activated T cells 3 [K17333]
  NFATC4 (4776): nuclear factor of activated T cells 4 [K17334]
  NRAS (4893): NRAS proto-oncogene, GTPase [K07828]
  NTN3 (4917): netrin 3 [K06844]
  PAK1 (5058): p21 (RAC1) activated kinase 1 [K04409; EC 2.7.11.1]
  PAK2 (5062): p21 (RAC1) activated kinase 2 [K04410; EC 2.7.11.1]
  PAK3 (5063): p21 (RAC1) activated kinase 3 [K05733; EC 2.7.11.1]
  PARD6A (50855): par-6 family cell polarity regulator alpha [K06093]
  PDPK1 (5170): 3-phosphoinositide dependent protein kinase 1 [K06276; EC 2.7.11.1]
  PIK3CA (5290): phosphatidylinositol-4,5-bisphosphate 3-kinase catalytic subunit alpha [K00922; EC 2.7.1.153]
  PIK3CB (5291): phosphatidylinositol-4,5-bisphosphate 3-kinase catalytic subunit beta [K00922; EC 2.7.1.153]
  PIK3CD (5293): phosphatidylinositol-4,5-bisphosphate 3-kinase catalytic subunit delta [K00922; EC 2.7.1.153]
  PIK3R1 (5295): phosphoinositide-3-kinase regulatory subunit 1 [K02649]
  PIK3R2 (5296): phosphoinositide-3-kinase regulatory subunit 2 [K02649]
  PLCG1 (5335): phospholipase C gamma 1 [K01116; EC 3.1.4.11]
  PLCG2 (5336): phospholipase C gamma 2 [K05859; EC 3.1.4.11]
  PLXNA1 (5361): plexin A1 [K06820]
  PLXNA2 (5362): plexin A2 [K06820]
  PLXNB1 (5364): plexin B1 [K06821]
  PLXNB3 (5365): plexin B3 [K06821]
  WNT4 (54361): Wnt family member 4 [K00408]
  SSH1 (54434): slingshot protein phosphatase 1 [K05766; EC 3.1.3.16, 3.1.3.48]
  SEMA5B (54437): semaphorin 5B [K06841]
  SEMA4C (54910): semaphorin 4C [K06521]
  SSH3 (54961): slingshot protein phosphatase 3 [K05766; EC 3.1.3.16, 3.1.3.48]
  PPP3CA (5530): protein phosphatase 3 catalytic subunit alpha [K04348; EC 3.1.3.16]
  PPP3CB (5532): protein phosphatase 3 catalytic subunit beta [K04348; EC 3.1.3.16]
  PPP3CC (5533): protein phosphatase 3 catalytic subunit gamma [K04348; EC 3.1.3.16]
  PPP3R1 (5534): protein phosphatase 3 regulatory subunit B, alpha [K06268]
  PPP3R2 (5535): protein phosphatase 3 regulatory subunit B, beta [K06268]
  PLXNA3 (55558): plexin A3 [K06820]
  ENAH (55740): ENAH actin regulator [K05746]
  PRKCA (5578): protein kinase C alpha [K02677; EC 2.7.11.13]
  PRKCZ (5590): protein kinase C zeta [K18952; EC 2.7.11.13]
  MAPK1 (5594): mitogen-activated protein kinase 1 [K04371; EC 2.7.11.24]
  MAPK3 (5595): mitogen-activated protein kinase 3 [K04371; EC 2.7.11.24]
  PARD3 (56288): par-3 family cell polarity regulator [K04237]
  DPYSL5 (56896): dihydropyrimidinase like 5 [K07529]
  SEMA3G (56920): semaphorin 3G [K06840]
  PAK6 (56924): p21 (RAC1) activated kinase 6 [K05735; EC 2.7.11.1]
  RGMA (56963): repulsive guidance molecule BMP co-receptor a [K23096]
  PAK5 (57144): p21 (RAC1) activated kinase 5 [K05736; EC 2.7.11.1]
  PTCH1 (5727): patched 1 [K06225]
  PTK2 (5747): protein tyrosine kinase 2 [K05725; EC 2.7.10.2]
  SRGAP1 (57522): SLIT-ROBO Rho GTPase activating protein 1 [K07526]
  SEMA6A (57556): semaphorin 6A [K06842]
  LRRC4C (57689): leucine rich repeat containing 4C [K07523]
  SEMA4G (57715): semaphorin 4G [K06521]
  PTPN11 (5781): protein tyrosine phosphatase non-receptor type 11 [K07293; EC 3.1.3.48]
  RAC1 (5879): Rac family small GTPase 1 [K04392]
  RAC2 (5880): Rac family small GTPase 2 [K07860]
  RAC3 (5881): Rac family small GTPase 3 [K07861]
  RAF1 (5894): Raf-1 proto-oncogene, serine/threonine kinase [K04366; EC 2.7.11.1]
  RASA1 (5921): RAS p21 protein activator 1 [K04352]
  NTN4 (59277): netrin 4 [K06845]
  RGS3 (5998): regulator of G protein signaling 3 [K07524]
  ROBO1 (6091): roundabout guidance receptor 1 [K06753]
  ROBO2 (6092): roundabout guidance receptor 2 [K06754]
  ROCK1 (6093): Rho associated coiled-coil containing protein kinase 1 [K04514; EC 2.7.11.39]
  RRAS (6237): RAS related [K07829]
  RYK (6259): receptor like tyrosine kinase [K05128; EC 2.7.10.1]
  CXCL12 (6387): C-X-C motif chemokine ligand 12 [K10031]
  SEMA3F (6405): semaphorin 3F [K06840]
  LRRC4 (64101): leucine rich repeat containing 4 [K16351]
  SEMA4A (64218): semaphorin 4A [K06521]
  ROBO3 (64221): roundabout guidance receptor 3 [K06755]
  SHH (6469): sonic hedgehog signaling molecule [K11988]
  BMP7 (655): bone morphogenetic protein 7 [K16621]
  BMPR1B (658): bone morphogenetic protein receptor type 1B [K13578; EC 2.7.11.30]
  SLIT1 (6585): slit guidance ligand 1 [K06838]
  SLIT3 (6586): slit guidance ligand 3 [K06850]
  BMPR2 (659): bone morphogenetic protein receptor type 2 [K04671; EC 2.7.11.30]
  SMO (6608): smoothened, frizzled class receptor [K06226]
  SRC (6714): SRC proto-oncogene, non-receptor tyrosine kinase [K05704; EC 2.7.10.2]
  TRPC1 (7220): transient receptor potential cation channel subfamily C member 1 [K04964]
  TRPC3 (7222): transient receptor potential cation channel subfamily C member 3 [K04966]
  TRPC4 (7223): transient receptor potential cation channel subfamily C member 4 [K04967]
  TRPC5 (7224): transient receptor potential cation channel subfamily C member 5 [K04968]
  TRPC6 (7225): transient receptor potential cation channel subfamily C member 6 [K04969]
  WNT5A (7474): Wnt family member 5A [K00444]
  CXCR4 (7852): C-X-C motif chemokine receptor 4 [K04189]
  SEMA3B (7869): semaphorin 3B [K06840]
  FZD3 (7976): frizzled class receptor 3 [K02329]
  SEMA6D (80031): semaphorin 6D [K06842]
  WNT5B (81029): Wnt family member 5B [K00444]
  CAMK2A (815): calcium/calmodulin dependent protein kinase II alpha [K04515; EC 2.7.11.17]
  CAMK2B (816): calcium/calmodulin dependent protein kinase II beta [K04515; EC 2.7.11.17]
  CAMK2D (817): calcium/calmodulin dependent protein kinase II delta [K04515; EC 2.7.11.17]
  CAMK2G (818): calcium/calmodulin dependent protein kinase II gamma [K04515; EC 2.7.11.17]
  NCK2 (8440): NCK adaptor protein 2 [K07365, K19862]
  ABLIM2 (84448): actin binding LIM protein family member 2 [K07520]
  PARD6G (84552): par-6 family cell polarity regulator gamma [K06093]
  PARD6B (84612): par-6 family cell polarity regulator beta [K06093]
  NTNG2 (84628): netrin G2 [K16359]
  SEMA7A (8482): semaphorin 7A (JohnMiltonHagen blood group) [K06529]
  PIK3R3 (8503): phosphoinositide-3-kinase regulatory subunit 3 [K02649]
  SSH2 (85464): slingshot protein phosphatase 2 [K05766; EC 3.1.3.16, 3.1.3.48]
  UNC5C (8633): unc-5 netrin receptor C [K07521]
  NRP1 (8829): neuropilin 1 [K06724]
  UNC5A (90249): unc-5 netrin receptor A [K07521]
  SEMA5A (9037): semaphorin 5A [K06841]
  PLXNA4 (91584): plexin A4 [K06820]
  BOC (91653): BOC cell adhesion associated, oncogene regulated [K20020]
  SLIT2 (9353): slit guidance ligand 2 [K06839]
  NTN1 (9423): netrin 1 [K06843]
  ROCK2 (9475): Rho associated coiled-coil containing protein kinase 2 [K04514, K17388; EC 2.7.11.39, 2.7.11.39]
  SEMA3E (9723): semaphorin 3E [K06840]
  LRIG2 (9860): leucine rich repeats and immunoglobulin like domains 2 [K24609]
  SRGAP3 (9901): SLIT-ROBO Rho GTPase activating protein 3 [K07526]
  CDC42 (998): cell division cycle 42 [K04393]

[Compounds on the reference map, across all species]
Calcium cation

[Drugs]
  Clemizole hydrochloride (JAN/USAN); Clemizole undecylate (JAN); Valategrast hydrochloride (USAN); Vesencumab (USAN/INN); Elezanumab (USAN/INN); Pepinemab (USAN); Terevalefim (USAN/INN); Unasnemab (USAN/INN); Risvodetinib (USAN/INN); Risvodetinib succinate (USAN); Clemizole (USAN/INN)

[Related pathways]
  MAPK signaling pathway; Cytokine-cytokine receptor interaction; Wnt signaling pathway; Regulation of actin cytoskeleton

[References]
  Guan KL and Rao Y. Signalling mechanisms mediating neuronal responses to guidance cues. Nat Rev Neurosci 4:941-56 (2003) doi:10.1038/nrn1254
  Govek EE et al. The role of the Rho GTPases in neuronal development. Genes Dev 19:1-49 (2005) doi:10.1101/gad.1256405
  Huber AB et al. Signaling at the growth cone: ligand-receptor complexes and the control of axon growth and guidance. Annu Rev Neurosci 26:509-63 (2003) doi:10.1146/annurev.neuro.26.010302.081139
  Negishi M et al. Plexins: axon guidance and signal transduction. Cell Mol Life Sci 62:1363-71 (2005) doi:10.1007/s00018-005-5018-2
  Huot J. Ephrin signaling in axon guidance. Prog Neuropsychopharmacol Biol Psychiatry 28:813-8 (2004) doi:10.1016/j.pnpbp.2004.05.025
  Patel BN and Van Vactor DL. Axon guidance: the cytoplasmic tail. Curr Opin Cell Biol 14:221-9 (2002) doi:10.1016/S0955-0674(02)00308-3
  Yu TW and Bargmann CI. Dynamic regulation of axon guidance. Nat Neurosci 4 Suppl:1169-76 (2001) doi:10.1038/nn748
  Dickson BJ. Molecular mechanisms of axon guidance. Science 298:1959-64 (2002) doi:10.1126/science.1072165
  Barallobre MJ et al. The Netrin family of guidance factors: emphasis on Netrin-1 signalling. Brain Res Brain Res Rev 49:22-47 (2005) doi:10.1016/j.brainresrev.2004.11.003
  Sabatier C et al. The divergent Robo family protein rig-1/Robo3 is a negative regulator of slit responsiveness required for midline crossing by commissural axons. Cell 117:157-69 (2004) doi:10.1016/S0092-8674(04)00303-4
  Fujita Y and Yamashita T. Axon growth inhibition by RhoA/ROCK in the central nervous system. Front Neurosci 8:338 (2014) doi:10.3389/fnins.2014.00338
  Yamashita T et al. Neogenin and repulsive guidance molecule signaling in the central nervous system. Curr Opin Neurobiol 17:29-34 (2007) doi:10.1016/j.conb.2006.12.001
  van Erp S et al. Lrig2 Negatively Regulates Ectodomain Shedding of Axon Guidance Receptors by ADAM Proteases. Dev Cell 35:537-552 (2015) doi:10.1016/j.devcel.2015.11.008
